SO1415 regulon
Shewanella sp MR-4, RegPrecise 3

Regulator family: TetR
Regulator locus tag: Shewmr4_0298
Regulog: SO1415 - Shewanellaceae
Regulator type: Transcription factor
Regulation mode: repressor
Size: 6 genes in 3 operons
Method: comparative genomics reconstruction; positions are relative to the first gene's start codon

Regulated operons:
Operon SO1410
  Site: ATTCGCGAGTAAAGTCACGAAT at -149 (score 5.8)
  SO1410 (Shewmr4_0303): periplasmic RmlC-type Cupin domain family protein
Operon SO1414-SO1413-SO1412-SO1411
  Site: ATTCACGAGATAACTCACGAAT at -116 (score 6.4)
  SO1414 (Shewmr4_0299): Flavocytochrome c flavin subunit
  SO1413 (Shewmr4_0300): Flavocytochrome c heme subunit
  SO1412 (Shewmr4_0301): outer membrane beta barrel protein
  SO1411 (Shewmr4_0302): conserved hypothetical outer membrane protein
Operon SO1415
  Site: ATTCGTGAGTTATCTCGTGAAT at -241 (score 6.4)
  SO1415 (Shewmr4_0298): Transcriptional regulator, TetR family
